RHEA:59464: octadecan-1-ol + NADP(+) = octadecanal + NADPH + H(+)

Participants:
- octadecan-1-ol: CHEBI:32154; formula C18H38O, charge 0; SMILES CCCCCCCCCCCCCCCCCCO
- NADP(+) [NADP(3−)]: CHEBI:58349; formula C21H25N7O17P3, charge -3; SMILES NC(=O)c1ccc[n+]([C@@H]2O[C@H](COP(=O)([O-])OP(=O)([O-])OC[C@H]3O[C@@H](n4cnc5c(N)ncnc54)[C@H](OP(=O)([O-])[O-])[C@@H]3O)[C@@H](O)[C@H]2O)c1
- octadecanal: CHEBI:17034; formula C18H36O, charge 0; SMILES CCCCCCCCCCCCCCCCCC=O
- NADPH [NADPH(4−)]: CHEBI:57783; formula C21H26N7O17P3, charge -4; SMILES NC(=O)C1=CN([C@@H]2O[C@H](COP(=O)([O-])OP(=O)([O-])OC[C@H]3O[C@@H](n4cnc5c(N)ncnc54)[C@H](OP(=O)([O-])[O-])[C@@H]3O)[C@@H](O)[C@H]2O)C=CC1
- H(+) [hydron]: CHEBI:15378; formula H, charge 1; SMILES [H+]
Reaction SMILES (left to right): CCCCCCCCCCCCCCCCCCO.NC(=O)C1=CC=C[N+]([C@@H]2O[C@H](COP(=O)([O-])OP(=O)([O-])OC[C@H]3O[C@@H](N4C=NC5=C4N=CN=C5N)[C@H](OP(=O)([O-])[O-])[C@@H]3O)[C@@H](O)[C@H]2O)=C1>>CCCCCCCCCCCCCCCCCC=O.NC(=O)C1=CN([C@@H]2O[C@H](COP(=O)([O-])OP(=O)([O-])OC[C@H]3O[C@@H](N4C=NC5=C4N=CN=C5N)[C@H](OP(=O)([O-])[O-])[C@@H]3O)[C@@H](O)[C@H]2O)C=CC1.[H+]
Status: approved, chemically balanced.
Gene Ontology function: GO:0008106 alcohol dehydrogenase (NADP+) activity
Specific form of: a long-chain primary fatty alcohol + NADP(+) = a long-chain fatty aldehyde + NADPH + H(+) (RHEA:59452)

Literature: PMID:27134112
